3-Methylquinoline degradation pathway (EAWAG Biocatalysis/Biodegradation Database)

3-Methhylquinoline can be found in groundwater near landfills containing azaarene contaminated wastes, near creosote wood preservation facilities, in aquifers affected by fossil fuel processing activities and in shale oil. This compound is a known carcinogen causing various health effects and environmental damage, thus its environmental fate and biodegradation is important ( Schach et al., 1993). Comamonas testosteroni 63, from activated sludge, is known to degrade 3-methylquinoline to 2,5,6-trihydroxy-3-methylpyridine. This compound is degraded further to unknown products.
Organisms known to start this pathway: Comamonas testosteroni 63.

Reactions in order from the starting compound:
1. 3-Methylquinoline (Cc1cnc2ccccc2c1) + H2O => 3-Methyl-2-oxo-1,2-dihydroquinoline (Cc1cc2ccccc2[nH]c1=O) + 2H+ + 2e-; catalysed by quinoline 2-oxidoreductase (EC 1.3.99.17); rule bt0166: 2-unsubstituted Quinoline derivative to Hydroquinolin-2-one derivative; reference: Schach S, Tshisuaka B, Fetzner S, Lingens F. Eur J Biochem (1995) 232(2): 536-44.
2. 3-Methyl-2-oxo-1,2-dihydroquinoline (Cc1cc2ccccc2[nH]c1=O) + O2 + 2H+ + 2e- => 6-Hydroxy-3-methyl-2-oxo-1,2-dihydroquinoline (CC1=Cc2cc(O)ccc2NC1=O) + H2O; catalysed by 3-methyl-2-oxo-1,2-dihydroquinoline 6-monooxygenase (EC 1.14.-.-); reference: Schach S, Schwarz G, Fetzner S, Lingens F. Biol Chem Hoppe Seyler (1993) 374(3): 175-81.
3. 3-Methyl-2-oxo-1,2-dihydroquinoline (Cc1cc2ccccc2[nH]c1=O) + O2 + H+ + NADH => cis-5,6-Dihydrodiol-3-methyl-2-oxo-1,2-dihydroquinoline (CC1=CC2=C(NC1=O)C=C[C@H](O)[C@@H]2O) + NAD+; catalysed by 2-oxo-1,2-dihydroquinoline 5,6-dioxygenase (EC 1.14.12.16); rule bt0367: vic-unsubstituted Aromatic to vic-Dihydrodihydroxyaromatic; reference: Schach S, Tshisuaka B, Fetzner S, Lingens F. Eur J Biochem (1995) 232(2): 536-44.
4. 6-Hydroxy-3-methyl-2-oxo-1,2-dihydroquinoline (CC1=Cc2cc(O)ccc2NC1=O) + O2 + 2H+ + 2e- => 5,6-Dihydroxy-3-methyl-2-oxo-1,2-dihydroquinoline (CC1=Cc2c(O)c(O)ccc2NC1=O) + H2O; catalysed by 6-hydroxy-3-methyl-2-oxo-1,2-dihydroquinoline 6-monooxygenase (EC 1.14.-.-); rule bt0014: 1-Hydroxy-2-unsubstituted aromatic to 1,2-Dihydroxyaromatic; reference: Schach S, Schwarz G, Fetzner S, Lingens F. Biol Chem Hoppe Seyler (1993) 374(3): 175-81.
5. cis-5,6-Dihydrodiol-3-methyl-2-oxo-1,2-dihydroquinoline (CC1=CC2=C(NC1=O)C=C[C@H](O)[C@@H]2O) + NAD+ => 5,6-Dihydroxy-3-methyl-2-oxo-1,2-dihydroquinoline (CC1=Cc2c(O)c(O)ccc2NC1=O) + NADH + H+; catalysed by 5,6-dihydrodiol-3-methyl-2-oxo-1,2-dihydroquinoline dehydrogenase (EC 1.3.1.65); rule bt0255: vic-Dihydrodihydroxyaromatic to vic-Dihydroxyaromatic; reference: Schach S, Schwarz G, Fetzner S, Lingens F. Biol Chem Hoppe Seyler (1993) 374(3): 175-81.
6. 5,6-Dihydroxy-3-methyl-2-oxo-1,2-dihydroquinoline (CC1=Cc2c(O)c(O)ccc2NC1=O) + O2 => 3-Methyl-5-hydroxy-6-(3-carboxy-3-oxopropenyl)-1H-2-pyridon (CC1=CC(O)=C(NC1=O)\C=C\C(=O)C([O-])=O); catalysed by 5,6-dihydroxy-3-methyl-2-oxo-1,2-dihydroquinoline dioxygenase (EC 1.13.11.-); rule bt0281: 5,6-Dihydroxy-3-methyl-2-oxo-1,2-dihydroquinoline derivative to 3-Methyl-5-hydroxy-6-(3-carboxy-3-oxopropenyl)-1H-2-pyridon derivative; reference: Schach S, Schwarz G, Fetzner S, Lingens F. Biol Chem Hoppe Seyler (1993) 374(3): 175-81.
7. 3-Methyl-5-hydroxy-6-(3-carboxy-3-oxopropenyl)-1H-2-pyridon (CC1=CC(O)=C(NC1=O)\C=C\C(=O)C([O-])=O) + H2O => 2,5,6-Trihydroxy-3-methylpyridine (Cc1cc(O)c(O)nc1O) + 2-Oxobut-3-enanoate ([O-]C(=O)C(=O)C=C); catalysed by 3-methyl-5-hydroxy-6-(3-carboxy-3-oxopropenyl)-1H-2-pyridon hydratase-adolase (EC 4.2.1.-); rule bt0282: 3-Methyl-5-hydroxy-6-(3-carboxy-3-oxopropenyl)-1H-2-pyridon derivative to 2,5,6-Trihydroxy-3-methylpyridine derivative; reference: Schach S, Schwarz G, Fetzner S, Lingens F. Biol Chem Hoppe Seyler (1993) 374(3): 175-81.

Text map:
                                3-Methylquinoline
                            Comamonas testosteroni 63
                                      |
                                      |
                                      | quinoline 2-oxidoreductase
                                      |
                                      |
                                      v
                        3-Methyl-2-oxo-1,2-dihydroquinoline
                              /                   \
                             /                     \
        3-methyl-2-oxo-1,2- /                       \ 2-oxo-1,2-dihydroquinoline
          dihydroquinoline /                         \ 5,6-dioxygenase
          6-monooxygenase /                           \
                         /                             \
                        /                               \
          6-Hydroxy-3-methyl-                    5,6-Dihydrodiol-3-methyl-
       2-oxo-1,2-dihydroquinoline                2-oxo-1,2-dihydroquinoline
                         \                             /
6-hydroxy-3-methyl-2-oxo- \                           / 5,6-dihydrodiol-3-methyl-
      1,2-dihydroquinoline \                         / 2-oxo-1,2-dihydroquinoline
            5-monooxygenase \                       / dehydrogenase
                             \                     /
                              \                   /
                5,6-Dihydroxy-3-methyl-2-oxo-1,2-dihydroquinoline
                                       |
                                       |
                                       | 5,6-dihydroxy-3-methyl-
                                       | 2-oxo-1,2-dihydroquinoline
                                       | dioxygenase
                                       |
                                       v
           3-Methyl-5-hydroxy-6-(3-carboxy-3-oxopropenyl)-1H-2-pyridon
                                       |
                                       |
                                       | 3-methyl-5-hydroxy-6-
                                       | (3-carboxy-3-oxopropenyl)-1H-2-
                                       | pyridon hydratase aldolase
                                       |
                                       v
                        2,5,6-Trihydroxy-3-methylpyridine